Glycine biosynthesis in Edwardsiella ictaluri (strain 93-146)

Class: Amino-acid biosynthesis

Sub-pathway: glycine from L-serine
Step 1 of 1: Serine hydroxymethyltransferase, gene glyA (NT01EI_3190), UniProt C5BEV2, EC 2.1.2.1
  (6R)-5,10-methylene-5,6,7,8-tetrahydrofolate + glycine + H2O = (6S)-5,6,7,8-tetrahydrofolate + L-serine [RHEA:15481]
  Cofactors: pyridoxal 5'-phosphate
  Location: Cytoplasm
  Function: Catalyzes the reversible interconversion of serine and glycine with tetrahydrofolate (THF) serving as the one-carbon carrier. This reaction serves as the major source of one-carbon groups required for the biosynthesis of purines, thymidylate, methionine, and other important biomolecules. Also exhibits THF-independent aldolase activity toward beta-hydroxyamino acids, producing glycine and aldehydes, via a retro-aldol mechanism.
  Evidence for the pathway: by sequence model
